Pathway figure: Bacterial microbiome influences NSCLC development via various pathways
Paper: Dissecting the intratumoral microbiome landscape in lung cancer. Yan Zhao, et al. Front Immunol. 2025;16(NA). PMC12328415, F5
Text mining of the figure suggests these Homo sapiens genes: TLR1, TLR2, TLR3, TLR4, TLR5, TLR6, TLR7, TLR8, TLR9, TLR10, IL1A, IL1B, IL37, IL23A, IL17A

Caption: The bacterial microbiome influences NSCLC development via various pathways. The image illustrates the potential role of microbial pathogens and commensal bacteria in promoting NSCLC progression via epithelial barrier disruption and immune modulation. Specifically, microbes such as Streptococcus, Veilonella, and Chlamydia pneumoniae induce Toll-like receptor (TLR)-mediated signaling, stimulating the secretion of pro-inflammatory cytokines (IL-1β, IL-23), subsequently activating γδ T cells and Th17 cells to release IL-17 (123–125). This inflammatory cytokine cascade leads to epithelial cell changes, immune cell infiltration, and contributes to the tumor-promoting inflammatory microenvironment associated with lung cancer pathogenesis. Mechanistically, these microbiota can directly stimulate the activation of the PI3K–PDPK1 (PDK1)–AKT signaling pathway (96, 126). This microbial-driven signaling promotes oncogenic processes. Additionally, these microbes trigger immune responses characterized by enhanced inflammatory cytokine production, contributing further to tumorigenesis in the lung microenvironment. Created with BioRender.com
